Reaction catalysed:
- L-mimosine + H2O = 3-hydroxy-4H-pyrid-4-one + pyruvate + NH4(+)
Rhea reactions: L-mimosine + H2O = 3-hydroxy-4H-pyrid-4-one + pyruvate + NH4(+) (RHEA:75355)
Cofactors recorded on its proteins: pyridoxal 5'-phosphate (2)

Swiss-Prot proteins (2 in 2 organisms):
- Leucaena leucocephala (White popinac) (Leucaena glauca): A8CEI3
- Mimosa pudica (Sensitive plant): U6BYK3

This is EC 4.3.3.8, mimosinase.
Other names: mimosine amidohydrolase
Class: Lyases (EC 4.-.-.-) > Carbon-nitrogen lyases (EC 4.3.-.-) > Amine-lyases (EC 4.3.3.-)
Comments:
- A pyridoxal 5'-phosphate protein.
- The enzyme degrades the toxic amino acid L-mimosine.
- It cleaves a carbon-nitrogen bond, releasing 3-hydroxy-4H-pyrid-4-one and an unstable enamine product that tautomerizes to an imine form, which undergoes a hydrolytic deamination to form pyruvate and ammonia.
- It is thought to have evolved from EC 4.4.1.13.
- It has been described in both mimosine-producing plants and some bacteria.
- Formerly EC 3.5.1.61.
